# L-Glutamyl-protein
KEGG compound C21456
Also called: N-Terminal L-glutamyl-[protein]

## Properties
- Formula: C7H11N2O5R(C2H2NOR)n

## Reactions
- L-Leucyl-tRNA + L-Glutamyl-protein <=> tRNA(Leu) + L-Leucyl-L-glutamyl-protein (R11547, EC 2.3.2.29)
- L-Glutaminyl-peptide + H2O <=> L-Glutamyl-protein + Ammonia (R11560, EC 3.5.1.122)

## Cross-references
- PubChem: 329728079
